fibroblast growth factor 14 (FGF14)
Organism: Homo sapiens

Receptors in cell-cell communication lists:
- FGFR1-4: listed by Kirouac 2010